Relations of Homo sapiens RAB25 in Comparative Toxicogenomics Database, through Pathway Commons
Pathway Commons computed the links between genes from records about chemicals. Many just mean that two genes share a chemical or a treatment in the cited papers.

RAB25 has its expression controlled by NOG [PMID 27188386]; TGFB1 [PMID 30165855].
RAB25 is affected by 17beta-estradiol [PMID 30165855]; 8-Br-cAMP [PMID 22079614]; CGP 52608 [PMID 28238834]; Glyphosate [PMID 31874349]; Selenium [PMID 19244175]; aflatoxin B1 [PMID 30157460]; atrazine [PMID 22378314]; benzo[a]pyrene [PMID 27901495]; bis(2-chloroethyl) sulfide [PMID 25102026]; bis(2-ethylhexyl) phthalate [PMID 31163220]; butan-1-ol [PMID 29432896]; cadmium atom [PMID 24376830]; carbamazepine [PMID 25979313]; dorsomorphin [PMID 27188386]; ethanol [PMID 29432896]; isobutanol [PMID 29432896]; methylmercury chloride [PMID 28001369]; rotenone [PMID 29955902]; silver molecular entity [PMID 29703973]; trichostatin A [PMID 24935251, 26272509, 27188386]; valproic acid [PMID 20421339, 23179753, 23527032, 24383497, 25979313, 26272509 and 2 more].
RAB25 is in a complex with RORA.